MNXR151170: cellobiose:phosphate alpha-D-glucosyltransferase

Reaction: D-glucose (MNXM1364061) + alpha-D-glucose 1-phosphate (MNXM1364214) = Cellobiose (MNXM726891) + phosphate (MNXM9)
Not balanced or not checked.
Compounds:
- D-glucose (MNXM1364061; chebi:4167), C6H12O6, charge 0, SMILES OC[C@H]1OC(O)[C@H](O)[C@@H](O)[C@@H]1O
- alpha-D-glucose 1-phosphate (MNXM1364214; chebi:58601), C6H11O9P, charge -2, SMILES O=P([O-])([O-])O[C@H]1O[C@H](CO)[C@@H](O)[C@H](O)[C@H]1O
- Cellobiose (MNXM726891; keggG:G00289)
- phosphate (MNXM9; chebi:43474), HO4P, charge -2, SMILES [H]OP(=O)([O-])[O-]
EC numbers: 2.4.1.20 (cellobiose phosphorylase)

The same reaction in each source database:
- KEGG R06056 (cellobiose:phosphate alpha-D-glucosyltransferase): Cellobiose + Orthophosphate <=> D-Glucose 1-phosphate + D-Glucose
